naphthenic acid
Homo sapiens, Comparative Toxicogenomics Database, MeSH C046170

Naphthenic acid results in increased expression of mRNA:
- BTG1, CDH2, CDKN1A, CLDN1, CXCL8, DDR2, EIF4EBP1, EPAS1, GDF15, HMOX1, IL1B, IL6, SERPINE1, TIMP1, VEGFA, WARS1 (PMID 32871178)
- CYP1A1, MC2R (PMID 23561572)

Naphthenic acid results in decreased expression of mRNA:
- CAV1, CCBE1, CDH1, FSTL1 (PMID 32871178)

Naphthenic acid results in increased activity of protein:
- CASP3 (PMID 32871178)

Interactions in context:
- naphthenic acid binds to and results in decreased activity of AR protein (PMID 19924924)
- naphthenic acid inhibits the reaction [Dihydrotestosterone binds to AR protein] (PMID 19924924)
- [Water Pollutants results in increased abundance of naphthenic acid] which results in increased expression of ATF3 mRNA (PMID 35259347)
- [Water Pollutants results in increased abundance of naphthenic acid] which results in increased expression of EGR1 mRNA (PMID 35259347)
- naphthenic acid binds to and results in increased activity of ESR1 protein (PMID 19924924)
- [Water Pollutants results in increased abundance of naphthenic acid] which results in increased expression of GDF15 mRNA (PMID 35259347)
- [Water Pollutants results in increased abundance of naphthenic acid] which results in increased secretion of GDF15 protein (PMID 35259347)
- 4-(5-(4-chlorophenyl)-3-(trifluoromethyl)-1H-pyrazol-1-yl)benzenesulfonamide affects the reaction [[Water Pollutants results in increased abundance of naphthenic acid] which results in increased expression of KLF4 mRNA] (PMID 35259347)
- [Water Pollutants results in increased abundance of naphthenic acid] which results in increased expression of KLF4 mRNA (PMID 35259347)
- [Water Pollutants results in increased abundance of naphthenic acid] which results in increased expression of NFKB1 mRNA (PMID 35259347)
- [Water Pollutants results in increased abundance of naphthenic acid] which results in increased expression of PTGS2 mRNA (PMID 35259347)
- [Water Pollutants results in increased abundance of naphthenic acid] which results in decreased expression of SP1 mRNA (PMID 35259347)
- 4-(5-(4-chlorophenyl)-3-(trifluoromethyl)-1H-pyrazol-1-yl)benzenesulfonamide inhibits the reaction [[Water Pollutants results in increased abundance of naphthenic acid] which results in increased expression of TP53 mRNA] (PMID 35259347)
- [Water Pollutants results in increased abundance of naphthenic acid] which results in increased expression of TP53 mRNA (PMID 35259347)

Effects on cell and tissue processes:
- naphthenic acid results in decreased cell chemotaxis, in Trophoblasts, Cell Line, Transformed (PMID 32871178)
- naphthenic acid results in decreased cell migration, in Trophoblasts, Cell Line, Transformed (PMID 32871178)
- 4-(5-(4-chlorophenyl)-3-(trifluoromethyl)-1H-pyrazol-1-yl)benzenesulfonamide inhibits the reaction [[[Water Pollutants results in increased abundance of naphthenic acid] which results in increased prostaglandin secretion] which results in increased secretion of Dinoprostone], in Trophoblasts, Cell Line, Transformed (PMID 35259347)
- [Water Pollutants results in increased abundance of naphthenic acid] which results in increased prostaglandin secretion, in Trophoblasts, Cell Line, Transformed (PMID 35259347)
- [[Water Pollutants results in increased abundance of naphthenic acid] which results in increased prostaglandin secretion] which results in increased secretion of Dinoprostone, in Trophoblasts, Cell Line, Transformed (PMID 35259347)
